D-ribose degradation in Pseudomonas entomophila (strain DSM 28517 / CCUG 61470 / CECT 7985 / L48)

Class: Carbohydrate metabolism

Sub-pathway: D-ribose 5-phosphate from beta-D-ribopyranose
Step 1 of 2: D-ribose pyranase, gene rbsD (PSEEN1957), UniProt Q1IC21, EC 5.4.99.62
  beta-D-ribopyranose = beta-D-ribofuranose [RHEA:25432]
  Location: Cytoplasm
  Evidence for the pathway: by sequence model
